D-myo-inositol-5-phosphate metabolism

Organism: Homo sapiens
Source: HumanCyc 17.1

Steps:
1. H2O + a 1-phosphatidyl-1D-myo-inositol 4,5-bisphosphate => a 1-phosphatidyl-1D-myo-inositol 5-phosphate + phosphate (EC 3.1.3.78; RXN-9779)
   enzyme: Transmembrane protein 55A, encoded by PIP4P2; located in late endosome membrane. Note: type I phosphatidylinositol 4,5-bisphosphate 4-phosphatase and type II phosphatidylinositol 4,5-bisphosphate 4-phosphatase (HS15363 and HS14553) catalyze the hydrolysis of a 1-phosphatidyl-1D-myo-inositol 4,5-bisphosphate to phosphatidylinositol-5-phosphate. Both enzymes are ubiquitously expressed and localize to late endosomal/lysosomal membranes in epithelial cells [PMID 16365287]. The gene was were cloned by PCR from a cDNA, and used to prepare a FLAG–peptide fusion construct. The construct wasexpressed in Sf9 cells, and the protein was purified. Overexpression of the enzyme in HeLa cells resulted in a significant decrease in total cellular a 1-phosphatidyl-1D-myo-inositol 4,5-bisphosphate levels, and in an increased EGF-receptor degradation upon EGF stimulation [16365287]|.
   enzyme: Transmembrane protein 55B, encoded by PIP4P1; located in late endosome membrane. Note: type I phosphatidylinositol 4,5-bisphosphate 4-phosphatase and type II phosphatidylinositol 4,5-bisphosphate 4-phosphatase (HS15363 and HS14553) catalyze the hydrolysis of a 1-phosphatidyl-1D-myo-inositol 4,5-bisphosphate to phosphatidylinositol-5-phosphate. Both enzymes are ubiquitously expressed and localize to late endosomal/lysosomal membranes in epithelial cells [PMID 16365287]. The HS15363 gene was were cloned by PCR from a cDNA, and used to prepare a FLAG–peptide fusion construct. The construct wasexpressed in Sf9 cells, and the protein was purified. Overexpression of the enzyme in HeLa cells resulted in a significant decrease in total cellular a 1-phosphatidyl-1D-myo-inositol 4,5-bisphosphate levels, and in an increased EGF-receptor degradation upon EGF stimulation [16365287]|.
   enzyme: phosphatidylinositol 4,5-bisphosphate 4-phosphatase, encoded by PIP4P2; located in late endosome membrane; evidence: experimental, PMID 16365287. Note: type I phosphatidylinositol 4,5-bisphosphate 4-phosphatase and type II phosphatidylinositol 4,5-bisphosphate 4-phosphatase (HS15363 and HS14553) catalyze the hydrolysis of a 1-phosphatidyl-1D-myo-inositol 4,5-bisphosphate to phosphatidylinositol-5-phosphate. Both enzymes are ubiquitously expressed and localize to late endosomal/lysosomal membranes in epithelial cells [PMID 16365287]. The gene was were cloned by PCR from a cDNA, and used to prepare a FLAG–peptide fusion construct. The construct wasexpressed in Sf9 cells, and the protein was purified. Overexpression of the enzyme in HeLa cells resulted in a significant decrease in total cellular a 1-phosphatidyl-1D-myo-inositol 4,5-bisphosphate levels, and in an increased EGF-receptor degradation upon EGF stimulation [16365287]|.
   enzyme: phosphatidylinositol 4,5-bisphosphate 4-phosphatase, encoded by PIP4P1; located in late endosome membrane; evidence: experimental, PMID 16365287. Note: type I phosphatidylinositol 4,5-bisphosphate 4-phosphatase and type II phosphatidylinositol 4,5-bisphosphate 4-phosphatase (HS15363 and HS14553) catalyze the hydrolysis of a 1-phosphatidyl-1D-myo-inositol 4,5-bisphosphate to phosphatidylinositol-5-phosphate. Both enzymes are ubiquitously expressed and localize to late endosomal/lysosomal membranes in epithelial cells [PMID 16365287]. The HS15363 gene was were cloned by PCR from a cDNA, and used to prepare a FLAG–peptide fusion construct. The construct wasexpressed in Sf9 cells, and the protein was purified. Overexpression of the enzyme in HeLa cells resulted in a significant decrease in total cellular a 1-phosphatidyl-1D-myo-inositol 4,5-bisphosphate levels, and in an increased EGF-receptor degradation upon EGF stimulation [16365287]|.
   follows step 3
2. H2O + 1-phosphatidyl-1D-myo-inositol 3,5-bisphosphate => a 1-phosphatidyl-1D-myo-inositol 5-phosphate + phosphate (EC 3.1.3.-; RXN-10958)
   enzyme: phosphatidylinositol-3,5-bisphosphate 3-phosphatase, encoded by MTMR3; activated by a 1-phosphatidyl-1D-myo-inositol 5-phosphate (allosteric); evidence: experimental, PMID 11676921. Note: myotubularin-related protein 3 is a member of the myotubalarin family of dual specificity protein phosphatases, which includes 14 isoforms in humans, some of which are inactive. Members of this family are dual-specificity protein phosphatases that can dephosphorylate proteins at serine, threonine, and tyrosine residues [PMID 11846405, 9736772]. MTMR3 is structurally similar to myotubularin but in addition contains a FYVE domain, a double zinc finger motif [PMID 10733931] which specifically binds phosphatidylinositol-3-phosphate as well as phosphatidylinositol-3,5-bisphosphate [PMID 11676921]. The protein has been observed to have a perinuclear, possibly membrane-bound, distribution in cells, but it has also been found free in the cytoplasm. Three transcript variants encoding three different isoforms have been found for this gene [PMID 10733931].
   enzyme: phosphatidylinositol-3,5-bisphosphate 3-phosphatase, encoded by MTMR14; evidence: experimental, PMID 17008356. Note: myotubularin-related protein 14 is a member of the myotubalarin family of dual specificity protein phosphatases, which includes 14 isoforms in humans, some of which are inactive. Members of this family are dual-specificity protein phosphatases that can dephosphorylate proteins at serine, threonine, and tyrosine residues [PMID 11846405, 9736772]. The HS08920 gene was found based on its homology to the MTM1 gene, encoding myotubularin [PMID 17008356]. The gene, which was originally named hJUMPY, harbored a predicted PTP/DSP domain and contained the canonical CX5R consensus present in all active PTP/DSPs such as PTP1B and in PPIn phosphatases such as HS10404. The protein efficiently dephosphorylated a 1-phosphatidyl-1D-myo-inositol 3-phosphate and 1-phosphatidyl-1D-myo-inositol 3,5-bisphosphate in vitro and ex vivo [PMID 17008356].
3. a 1-phosphatidyl-1D-myo-inositol 5-phosphate + ATP => ADP + a 1-phosphatidyl-1D-myo-inositol 4,5-bisphosphate + H+ (EC 2.7.1.149; 2.7.1.149-RXN)
   enzyme: phosphatidylinositol-5-phosphate 4-kinase, encoded by PIP4K2A; inhibited by heparin; located in membrane; evidence: experimental, PMID 9367159, 2538472. Note: phosphatidylinositol-5-phosphate 4-kinase used to be classified as a type II phosphatidylinositol-4-phosphate 5-kinase [PMID 7852364]. The enzyme has been purified as such from bovine and human erythrocytes, and found to be a 53 kDa protein [PMID 2170402]. Unlike the type I enzyme, the type II enzymes (three isoforms are known) are not stimulated by phosphatidate [PMID 2170402]. Large amounts of the enzyme have been found in various tissues, particularly brain, red cells and platelets [PMID 2538472, 8978678]. It was later shown that the enzyme's substrate is actually a 1-phosphatidyl-1D-myo-inositol 5-phosphate, and that it phosphorylates the D-4 position [PMID 9367159]. That study also showed that a 1-phosphatidyl-1D-myo-inositol 3-phosphate can also be a substrate, with lower activity. This enzyme exists in most multicellular eukaryotes, but is missing from unicellular organisms [PMID 12897244]. The HS07693 gene, encoding the enzyme, has been cloned by two different labs at about the same time [PMID 7639683, 7852364]. It is homologous to two S. cerevisiae genes, Mss4p and Fab1p [PMID 7852364]. The amino acid sequence of this enzyme does not show homology to other kinases, but the recombinant protein does exhibit kinase activity.
   enzyme: Phosphatidylinositol-5-phosphate 4-kinase type-2 gamma, encoded by PIP4K2C
   follows step 1
4. H2O + a 1-phosphatidyl-1D-myo-inositol 4,5-bisphosphate => a 1,2-diacylglycerol + H+ + D-myo-inositol (1,4,5)-trisphosphate (EC 3.1.4.11; 3.1.4.11-RXN)
   enzyme: 1-phosphatidylinositol-4,5-bisphosphate phosphodiesterase beta-3, encoded by PLCB3; located in membrane
   enzyme: 1-phosphatidylinositol 4,5-bisphosphate phosphodiesterase beta, gene not recorded
   enzyme: 1-phosphatidylinositol-4,5-bisphosphate phosphodiesterase delta-3, encoded by PLCD3
   enzyme: 1-phosphatidylinositol-4,5-bisphosphate phosphodiesterase, encoded by PLCD1; activated by Ca2+; evidence: experimental, PMID 9588182. Note: Phospholipase C enzymes (PLCs) catalyze the cleavage of phosphatidylinositol-4,5-bisphosphate and result in the release of 1,2-diacylglycerol (DAG) and D-myo-inositol (1,4,5)-trisphosphate (IP3 ) from membranes in response to receptor activation. This in turn results in activation of protein kinase C and the release of Ca2+ from intracellular stores. Several distinct classes of PLCs that specifically react with phosphatidylinositols are known to exist in mammals. They have ben named the β γ. δ, ε, ζ and η classes [PMID 11395409, 12117804, 17895620]. As of 2007, thirteen isoforms have been described [PMID 17895620]. The delta-type phospholipase C is thought to be the least evolved form in the mammalian PLC family. The enzyme binds to its substrates with a high affinity via its pleckstrin homology (PH) domain. Several mutant forms of the proteins have been generated [PMID 9588182, 7890667]. Inhibition of PKC-δ-mediated signaling by a dominant negative mutant or the PKC-δ inhibitor rottlerin blocked most of the estrogen-induced activation of mitogen-activated protein kinase (Erk/MAPK) [PMID 11960991]. The HS07195 gene encoding this enzyme has been mapped to chromosome 3, and its structure has been described [PMID 9345909].
   enzyme: 1-phosphatidylinositol-4,5-bisphosphate phosphodiesterase beta-1, encoded by PLCB1
   enzyme: 1-phosphatidylinositol-4,5-bisphosphate phosphodiesterase delta-4, encoded by PLCD4
   enzyme: 1-phosphatidylinositol-4,5-bisphosphate phosphodiesterase, encoded by PLCG2; activated by Ca2+; evidence: experimental, PMID 12181444, 12359094. Note: Phospholipase C enzymes (PLCs) catalyze the cleavage of phosphatidylinositol-4,5-bisphosphate and result in the release of 1,2-diacylglycerol (DAG) and D-myo-inositol (1,4,5)-trisphosphate (IP3 ) from membranes in response to receptor activation. This in turn results in activation of protein kinase C and the release of Ca2+ from intracellular stores. Several distinct classes of PLCs that specifically react with phosphatidylinositols are known to exist in mammals. They have ben named the β γ. δ, ε, ζ and η classes [PMID 11395409, 12117804, 17895620]. As of 2007, thirteen isoforms have been described [PMID 17895620]. Phospholipase Cγ2 has been implicated in collagen-induced signal transduction in platelets and antigen-dependent signaling in B-lymphocytes [PMID 12049640]. A cDNA encoding 1-phosphatidylinositol-4,5-bisphosphate phosphodiesterase γ 2 has been cloned and expressed in E. coli, and the activity of the recombinant protein has been confirmed [PMID 2849563, 12359094]. In a similar experiment the recombinant protein has been purified [PMID 12181444]. The recombinant enzyme was Ca2+-dependent with optimal activity in the range of 1 to 10 μM. The enzyme is activated by phosphorylation of tyrosines 753 and 759 residues [PMID 12181444]. The HS06773 gene has been mapped to chromosome 16 [PMID 7835906].
   enzyme: 1-phosphatidylinositol-4,5-bisphosphate phosphodiesterase beta-4, encoded by PLCB4
   enzyme: 1-phosphatidylinositol-4,5-bisphosphate phosphodiesterase eta-1, encoded by PLCH1
   enzyme: 1-phosphatidylinositol-4,5-bisphosphate phosphodiesterase zeta-1, encoded by PLCZ1
   enzyme: 1-phosphatidylinositol-4,5-bisphosphate phosphodiesterase eta-2, encoded by PLCH2
   enzyme: 1-phosphatidylinositol-4,5-bisphosphate phosphodiesterase, encoded by PLCB2; activated by Ca2+; evidence: experimental, PMID 1644792. Note: Phospholipase C enzymes (PLCs) catalyze the cleavage of phosphatidylinositol-4,5-bisphosphate and result in the release of 1,2-diacylglycerol (DAG) and D-myo-inositol (1,4,5)-trisphosphate (IP3 ) from membranes in response to receptor activation. This in turn results in activation of protein kinase C and the release of Ca2+ from intracellular stores. Several distinct classes of PLCs that specifically react with phosphatidylinositols are known to exist in mammals. They have ben named the β γ. δ, ε, ζ and η classes [PMID 11395409, 12117804, 17895620]. As of 2007, thirteen isoforms have been described [PMID 17895620]. phosphoinositide phospholipase C β2, like other phospholipase C-beta isoenzymes, is activated by G protein subunits [PMID 12388553]. The enzyme also interacts with mitogen-activated protein kinase kinase 3 [PMID 12054652]. phosphoinositide phospholipase C β2 is up-regulated during granulocytic differentiation [PMID 12050180] cDNA was isolated from an HL-60 cell cDNA library, and the enzyme has been purified from extracts of HeLa cells that had been transfected with vaccinia virus containing the cDNA. Activity was entirely dependent on Ca2+ [PMID 1644792]. The HS06408 gene has been localyzed tov chromosome 15 [PMID 9925923].
   enzyme: 1-phosphatidylinositol-4,5-bisphosphate phosphodiesterase gamma-1, encoded by PLCG1
   enzyme: 1-phosphatidylinositol-4,5-bisphosphate phosphodiesterase, encoded by PLCE1; evidence: experimental, PMID 11022047. Note: Phospholipase C enzymes (PLCs) catalyze the cleavage of phosphatidylinositol-4,5-bisphosphate and result in the release of 1,2-diacylglycerol (DAG) and D-myo-inositol (1,4,5)-trisphosphate (IP3 ) from membranes in response to receptor activation. This in turn results in activation of protein kinase C and the release of Ca2+ from intracellular stores. Several distinct classes of PLCs that specifically react with phosphatidylinositols are known to exist in mammals. They have ben named the β γ. δ, ε, ζ and η classes [PMID 11395409, 12117804, 17895620]. As of 2007, thirteen isoforms have been described [PMID 17895620]. Phospholipase C epsilon selectively associates with Ras and Rap small GTPases as a target. In addition to the standard catalytic domains, PLCε also contains two Ras-associating (RA) domains and a Ras guanine nucleotide exchange factor (RasGEF) motif [PMID 11022047]. The Ras-associating domain specifically binds to the GTP-bound forms of Ha-Ras and Rap1A [PMID 11022048, 12444546]. A cDNA encoding the enzyme was expressed in TSA201 cells and found in the particulate fraction [PMID 11022047]. The enzyme was stimulated by the Heterotrimeric G Protein Gα12 [PMID 11022047] and by the M3 muscarinic acetylcholine receptor [PMID 11877431]. Stimulation is mediated by cyclic-AMP and the GTPase Rap2B [PMID 11877431].

Genes (20): PIP4P2, PIP4P1, MTMR3, MTMR14, PIP4K2A, PIP4K2C, PLCB3, PLCD3, PLCD1, PLCB1, PLCD4, PLCG2, PLCB4, PLCH1, PLCZ1, PLCH2, PLCB2, PLCG1, PLCE1, PIP4K2B

Identifier: PWY-6367
Synonyms: D-myo-inositol-5-phosphate metabolism
Pathway class: Cyclitol Biosynthesis; Phospholipid Biosynthesis
Evidence: computational, experimental
References: PMID 18774718

Summary:
General Background myo-Inositol-containing phospholipids play an important role in the control of cellular functions, being part of the intracellular signal transductions pathways from various regulators, including hormones, neurotransmitters, growth factors, and serum [PMID 164246]. When these regulators interact with their receptors in cell membranes, they induce the hydrolysis of certain phosphoinositides to produce second messenger molecules. phosphatidylinositol 5-phosphate was discovered in 1997 in mammalian fibroblasts as a source for phosphatidylinositol 4,5-bisphosphate [PMID 9367159], and is still considered the least-characterized member of the phosphoinositol family. It is believed to play a role as a regulator of membrane trafficking [PMID 18774718]. The best established pathway for the synthesis of phosphatidylinositol 5-phosphate is the dephosphorylation of 1-phosphatidyl-1D-myo-inositol 3,5-bisphosphate, catalyzed by a number of myotubularin-related phosphatases, such as HS02045 [PMID 11676921] and HS08920 [PMID 17008356]. Another source for the compound is the removal of the 4-phosphate group from a 1-phosphatidyl-1D-myo-inositol 4,5-bisphosphate by either of two dedicated phsphatases, encoded by HS14553 and HS15363 [PMID 16365287]. It has been shown that phosphatidylinositol 5-phosphate is phosphorylated to a 1-phosphatidyl-1D-myo-inositol 4,5-bisphosphate by phosphatidylinositol-5-phosphate 4-kinase, encoded by HS07693 [PMID 9367159]. However, the concentration of phosphatidylinositol 5-phosphate in the cell is very low (about 2% of phosphatidylinositol 4-phosphate), and thus it is unlikely that its main role is as a source of a 1-phosphatidyl-1D-myo-inositol 4,5-bisphosphate biosynthesis. However, the exact role of this compound in the cell is still unknown.
